MNXR171800: reaction in the MetaNetX namespace

Reaction: FADH2 + H(+) + (+)-malbrancheamide = FAD + chloride + (+)-malbrancheamide B
Mass and charge balanced.
Compounds:
- FADH2 (MNXM1105762; chebi:58307), C27H33N9O15P2, charge -2, SMILES CC1=CC2=C(C=C1C)N(C[C@H](O)[C@H](O)[C@H](O)COP(=O)([O-])OP(=O)([O-])OC[C@H]1O[C@@H](N3C=NC4=C3N=CN=C4N)[C@H](O)[C@@H]1O)C1=C(N2)C(=O)NC(=O)N1
- H(+) (MNXM1; mnx:PROTON), H, charge 1, SMILES [H+]
- (+)-malbrancheamide (MNXM748055; chebi:145651), C21H24Cl2N3O, charge 1, SMILES CC1(C)C2=C(C[C@@]34C[NH+]5CCC[C@]5(C[C@@H]13)C(=O)N4)C1=CC(Cl)=C(Cl)C=C1N2
- FAD (MNXM1364149; chebi:57692), C27H33N9O15P2, charge 0, SMILES CC1=CC2=C(C=C1C)N(C[C@H](O)[C@H](O)[C@H](O)COP(=O)(O)OP(=O)(O)OC[C@H]1O[C@@H](N3C=NC4=C3N=CN=C4N)[C@H](O)[C@@H]1O)C1=NC(=O)NC(=O)C1=N2
- chloride (MNXM735978; chebi:17996), Cl, charge -1, SMILES [Cl-]
- (+)-malbrancheamide B (MNXM748066; chebi:145677), C21H25ClN3O, charge 1, SMILES CC1(C)C2=C(C[C@@]34C[NH+]5CCC[C@]5(C[C@@H]13)C(=O)N4)C1=CC=C(Cl)C=C1N2

The same reaction in each source database:
- Rhea 62324: (+)-malbrancheamide B + FADH2 + chloride + O2 = (+)-malbrancheamide + FAD + 2 H2O
